p53 signaling pathway

Organism: Homo sapiens
Source: BioCarta (as imported by the Pathway Interaction Database) p53pathway

Steps (the source gives no order; links and order are inferred where one step's product is used by another):

Step 1. Gene expression
Product: GADD45A
Activated by: p53 (TP53) {active} [nucleus]
Leads to: step 2

Step 2. Complex assembly
Equation: CDK4 + CYCLIN D1 (CCND1) + PCNA => CDK4/CYCLIN D1/PCNA
Catalysed by: GADD45A
Where:
  CDK4/CYCLIN D1/PCNA = complex of CYCLIN D1 (CCND1), CDK4, PCNA
Leads to: step 4

Step 3. Gene expression
Product: p21 (CDKN1A)
Activated by: p53 (TP53) {active} [nucleus]
Leads to: step 4, step 5

Step 4. Complex assembly
Equation: RB/E2F-1 => E2F-1 (E2F1) + RB (RB1) {active}
Catalysed by: CDK4/CYCLIN D1/PCNA
Inhibitors (-): p21 (CDKN1A)
Where:
  RB/E2F-1 = complex of RB (RB1), E2F-1 (E2F1)

Step 5. Complex assembly
Equation: RB/E2F-1 => E2F-1 (E2F1) + RB (RB1) {active}
Catalysed by: CDK2/CYCLIN E/PCNA
Inhibitors (-): p21 (CDKN1A)
Where:
  CDK2/CYCLIN E/PCNA = complex of PCNA, Cyclin E (CCNE1), CDK2

Step 6. Complex assembly
Equation: RB/E2F-1 => E2F-1 (E2F1) + RB (RB1) {active}
Catalysed by: MDM2

Step 7. Gene expression
Product: TIMP3
Inhibitors (-): p53 (TP53) {active} [nucleus]

Step 8. Gene expression
Product: BCL-2 (BCL2)
Inhibitors (-): p53 (TP53) {active} [nucleus]

Participating genes (13): BCL2, CCND1, CCNE1, CDK2, CDK4, CDKN1A, E2F1, GADD45A, MDM2, PCNA, RB1, TIMP3, TP53